Curated chemical-gene interactions, Comparative Toxicogenomics Database
Organism: Rattus norvegicus

The compound results in increased phosphorylation of protein:
- Jun, Mapk8 (PMID 17570507)

Effects on cell and tissue processes:
- Calcium inhibits the reaction [the compound inhibits the reaction [p-Methoxy-N-methylphenethylamine results in increased histamine secretion mediated by immunoglobulin]], in Mast Cells (PMID 1375658)
- the compound inhibits the reaction [p-Methoxy-N-methylphenethylamine results in increased histamine secretion mediated by immunoglobulin], in Mast Cells (PMID 1375658)

Compound: Kanamycin (MeSH D007612)
